Type: small molecule
Organism: Homo sapiens

Curated causal relations that act on it:
OAT (Ornithine aminotransferase, mitochondrial) up-regulates the quantity of [this small molecule] by chemical modification.
  Evidence (PMID 14617280; Homo sapiens): Arginase generates ornithine, an aminoacid that can be further metabolized to [this small molecule] via ornithine aminotransferase and to polyamines via ornithine decarboxylase (ODC)

SLC36A1 (Proton-coupled amino acid transporter 1) up-regulates the quantity of [this small molecule] by relocalization.
  Evidence (PMID 12748860; Homo sapiens): Both PAT1 and PAT2 mediate 1:1 symport of protons and small neutral amino acids such as glycine, alanine, and [this small molecule]. The first member of the SLC36 family, present in both intracellular and plasma membranes, was identified independently as a lysosomal amino acid transporter (LYAAT1) responsible for the export of lysosomal proteolysis products into the cytosol and as a proton/amino acid transporter (PAT1) responsible for the absorption of amino acids in the gut.

SLC36A2 (Proton-coupled amino acid transporter 2) up-regulates the quantity of [this small molecule] by relocalization.
  Evidence (PMID 12748860; Homo sapiens): Both PAT1 and PAT2 mediate 1:1 symport of protons and small neutral amino acids such as glycine, alanine, and [this small molecule]. The first member of the SLC36 family, present in both intracellular and plasma membranes, was identified independently as a lysosomal amino acid transporter (LYAAT1) responsible for the export of lysosomal proteolysis products into the cytosol and as a proton/amino acid transporter (PAT1) responsible for the absorption of amino acids in the gut.

SLC36A4 (Neutral amino acid uniporter 4) up-regulates the quantity of [this small molecule] by relocalization.
  Evidence (PMID 21097500; Xenopus laevis): HPAT4 in Xenopus oocytes mediated sodium-independent, electroneutral uptake of [(3)H][this small molecule], with the highest rate of uptake when the uptake medium pH was 7.4 and an affinity of 3.13 μM. Tryptophan was also an excellently transported substrate with a similarly high affinity (1.72 μM).

Multiaminoacyl-tRNA synthetase (complex: EEF1E1, EPRS1, DARS1, IARS1, QARS1, RARS1, MARS1, AIMP1, AIMP2, KARS1, LARS1) down-regulates the quantity of [this small molecule] by chemical modification.
  Evidence (PMID 28271488; Homo sapiens): Aminoacyl-tRNA synthetases (AARSs) are essential enzymes that specifically aminoacylate one tRNA molecule by the cognate amino acid. In mammals, nine synthetases, those specific for amino acids Arg, Asp, Gln, Glu, Ile, Leu, Lys, Met and Pro, associate into a multi-aminoacyl-tRNA synthetase complex, an association which is believed to play a key role in the cellular organization of translation, but also in the regulation of the translational and nontranslational functions of these enzymes.

Regulated entity: proline
Identifier: CHEBI:26271